UBE2L6: innate immunity interactions
Curated in InnateDB. Organism: Homo sapiens.

ISG15 interacts with UBE2L6 (physical association). affinity chromatography technology, PMID 16009940; unspecified method, epithelial cell, cervical cancer cell line, PMID 16009940
RNF125 physically interacts with UBE2L6 (physical interaction). two hybrid, PMID 17460044; anti tag coimmunoprecipitation, kidney cell line, PMID 17460044; two hybrid, PMID 19549727